Organism: Homo sapiens

Regulation collected from pathway and interaction resources:
Signalling regulators without a cited paper, each activates [this gene product]: KLK7 [Wang]
Small molecules without a cited paper, each acts on [this gene product]: 60750 [CancerDrugsDB]
Binding partners, no direction known: UBQLN4 [HPRD, SPIKE; PMID 16713569]

Intercellular roles and location: ecm, extracellular, intracellular, secreted

Target: CDSN
Identifier: Q15517
Protein name: Corneodesmosin